Relations of Homo sapiens TXNIP in Comparative Toxicogenomics Database, through Pathway Commons
This database curates links between chemicals and genes. Its gene-to-gene pairs are inferred by rule, often only because both genes are linked to the same chemical, so the cited papers may not show a direct effect.

TXNIP changes the state of CASP3 [PMID 34318539]; MAP3K5 [PMID 18270325]; MAPK9 [PMID 18270325].
TXNIP controls expression of BAX [PMID 34318539]; BCL2 [PMID 34318539]; CASP1 [PMID 23647015]; PPARA [PMID 23647015].
TXNIP has its expression controlled by APP; ESR1 [PMID 19059307]; MAPK1 [PMID 24885895]; NOG [PMID 27188386]; PPARA [PMID 16197558]; TGFB1 [PMID 35961541]; TP53 [PMID 15016801]; TXN [PMID 30396169].
TXNIP has its state changed by CD247 [PMID 10843682, 24792400]; CD28 [PMID 10843682, 24792400]; CD3D [PMID 10843682, 24792400]; CD3E [PMID 10843682, 24792400]; CD3G [PMID 10843682, 24792400]; CYP27B1 [PMID 10843682, 16494812, 21542014, 26704532]; FGF23 [PMID 10843682, 15264182, 15917335, 16020653]; GC [PMID 6894152, 10843682]; PTH [PMID 10843682, 15891005].
TXNIP is affected by (-)-demecolcine [PMID 23649840]; 1,1,1-Trichloro-2-(o-chlorophenyl)-2-(p-chlorophenyl)ethane [PMID 19371625]; 17beta-estradiol [PMID 19619570, 21185374, 25575267, 31614463, 32145629, 34318539]; 2,2',4,4',5,5'-hexachlorobiphenyl [PMID 20638727]; 2,2',4,4'-Tetrabromodiphenyl ether [PMID 31173147]; 2,3,7,8-tetrachlorodibenzodioxine [PMID 19619570, 19692669, 19770486, 20106945, 21215274, 21632981 and 1 more]; 2-palmitoylglycerol [PMID 37199045]; 3,3',4,4',5-pentachlorobiphenyl [PMID 19692669]; 4,4'-sulfonyldiphenol [PMID 25912373, 36737804]; 5-aza-2'-deoxycytidine [PMID 19194470, 23300844]; 5-fluorouracil [PMID 18930000]; 6alpha-methylprednisolone [PMID 19192274]; 7,8-diacetoxy-4-methylcoumarin [PMID 24103856]; AM-251 [PMID 16500647]; Aflatoxin B2 alpha [PMID 31904472]; Aflatoxin G1 [PMID 31904472]; Aflatoxin G2 [PMID 31904472]; Arsenic [PMID 25304211]; Arsenic Trioxide [PMID 15725085, 18231732, 26705709]; CGP 52608 [PMID 28238834]; Cinobufagin [PMID 35447139]; Clofop [PMID 16197558]; Copper [PMID 20971185]; Dasatinib [PMID 20579391]; Delta(9)-tetrahydrocannabinol [PMID 29408467, 32103029].
TXNIP is affected by Galactose [PMID 29426000]; Glucose [PMID 17178593, 20195491, 23647015, 29031534, 35961541]; Gold [PMID 36057382]; Lactic Acid [PMID 30851411]; Licochalcone B [PMID 33647349]; N(alpha)-methyl-L-tryptophan [PMID 31054353]; N,N,N',N'-tetrakis(2-pyridylmethyl)ethylenediamine [PMID 19013360]; N-acetyl-L-cysteine [PMID 37300869]; N-acetylsphingosine [PMID 18270325]; N-methyl-4-phenylpyridinium [PMID 17475336, 18069091, 24810058, 28801915]; Resveratrol [PMID 19371625, 20195491]; S-(1,2-dichlorovinyl)-L-cysteine [PMID 33725128]; Securinine [PMID 32662633]; Silver [PMID 26014281]; Triptolide [PMID 30394310]; U0126 [PMID 22147139]; Vincristine [PMID 23649840]; acrylamide [PMID 32763439]; aflatoxin B1 [PMID 19770486, 20106945, 21632981, 31904472, 35063475]; aldehyde [PMID 25014914]; all-trans-retinoic acid [PMID 33167477]; allopurinol [PMID 23647015]; allose [PMID 18930000]; amphotericin B [PMID 28534445]; antimycin A [PMID 33512557].
TXNIP is affected by aristolochic acid A [PMID 33212167]; atrazine [PMID 22378314]; aucubin [PMID 35961541]; azathioprine [PMID 19192274]; azoxystrobin [PMID 33512557]; beauvericin [PMID 29203277, 34015425]; benzo[a]pyrene [PMID 17879257, 20106945, 21632981, 22228805, 27195522, 27901495 and 1 more]; birabresib [PMID 35486664]; bisphenol A [PMID 25181051, 25912373, 26063408, 29161229, 29275510, 30816183 and 3 more]; butan-1-ol [PMID 29432896]; butanal [PMID 26079696]; cadmium atom [PMID 31738976, 35301059, 37300869, 37325564]; calciol [PMID 20713078, 24451003]; calcitriol [PMID 10843682, 16002434]; cannabidiol [PMID 33244087]; capsaicin [PMID 33512557]; carbamazepine [PMID 25979313]; celastrol [PMID 17010675]; chloropicrin [PMID 26352163]; cisplatin [PMID 21151649, 21858171, 23300844, 27392435, 27594783]; cobalt dichloride [PMID 19320972, 21139344]; copper(II) sulfate [PMID 19549813]; coumarin [PMID 35688186]; crocidolite asbestos [PMID 24885895]; crotonaldehyde [PMID 20471460].
TXNIP is affected by cyclosporin A [PMID 19159671, 20106945, 21632981, 22147139, 25270620]; deguelin [PMID 33512557]; dehydroepiandrosterone [PMID 20195491]; dexamethasone [PMID 12782123, 22733784]; diallyl trisulfide [PMID 30396169]; diclofenac [PMID 19192274]; dieldrin [PMID 31068361]; diuron [PMID 35967413]; dorsomorphin [PMID 27188386]; doxorubicin [PMID 24885895, 29803840]; enniatin [PMID 31100301, 31904472, 34015425]; entinostat [PMID 26272509, 27188386]; ethanol [PMID 29432896]; ethyl methanesulfonate [PMID 23649840]; etoposide [PMID 18270325]; fenofibrate [PMID 17264098, 25572481]; fenpyroximate [PMID 33512557]; flame retardant [PMID 19858236]; folic acid [PMID 11723236, 21867686]; formaldehyde [PMID 23649840]; gedunin [PMID 17010675]; hydrogen peroxide [PMID 20044591]; hydroxychloroquine [PMID 29426000]; indometacin [PMID 16984733]; irinotecan [PMID 20185912].
TXNIP is affected by iron dichloride [PMID 35984750]; isobutanol [PMID 29432896]; menadione [PMID 20044591]; metformin [PMID 29426000]; methotrexate [PMID 19192274]; methyl methanesulfonate [PMID 23649840]; methylmercury chloride [PMID 23179753, 28001369]; nickel dichloride [PMID 17312168]; nickel sulfate [PMID 22714537]; nobiletin [PMID 23321314]; ochratoxin A [PMID 34015425]; paracetamol [PMID 17562736, 25704631, 29067470]; perfluorobutyric acid [PMID 23567314]; perfluorodecanoic acid [PMID 23567314]; perfluorododecanoic acid [PMID 23567314]; perfluoroheptanoic acid [PMID 23567314]; perfluorohexanesulfonic acid [PMID 23567314]; perfluorohexanoic acid [PMID 23567314]; perfluorononanoic acid [PMID 23567314, 32588087]; perfluorooctane-1-sulfonic acid [PMID 23567314]; perfluorooctanoic acid [PMID 16221955, 23567314, 26794494, 26879310, 28511854, 32588087 and 1 more]; perfluoroundecanoic acid [PMID 23567314]; phenethyl isothiocyanate [PMID 26678675]; phenylmercury acetate [PMID 27188386]; picoxystrobin [PMID 33512557].
TXNIP is affected by piroxicam [PMID 19192274, 21858171]; potassium dichromate [PMID 23718831]; prednisolone [PMID 19192274]; progesterone [PMID 18037150, 20726854]; pyrimidifen [PMID 33512557]; quercetin [PMID 21632981, 23647015]; quinolin-8-ol [PMID 21632981]; raloxifene hydrochloride [PMID 19059307]; ribonucleotide; rigosertib [PMID 22351695]; rotenone [PMID 24810058, 29955902, 33512557]; silicon dioxide [PMID 19073995, 22300531, 23623845, 23806026, 25351596, 25895662 and 1 more]; sodium arsenite [PMID 29301061, 34032870, 37682722]; sodium aurothiomalate [PMID 19192274]; sunitinib [PMID 31533062]; tamoxifen [PMID 19059307]; tebufenpyrad [PMID 33512557]; temozolomide [PMID 31758290]; tert-butyl hydroperoxide [PMID 15336504]; testosterone enanthate [PMID 17440010]; thapsigargin [PMID 29453283]; thifluzamide [PMID 33512557]; thimerosal [PMID 27188386]; trichostatin A [PMID 28542535]; troglitazone [PMID 21515302, 25572481, 25669987].
TXNIP is affected by tunicamycin [PMID 29453283]; urethane [PMID 28818685]; valproic acid [PMID 15799026, 15901671, 20546886, 23179753, 25979313, 26072468 and 2 more]; vorinostat [PMID 17218635, 25812606]; zearalenone [PMID 34015425]; zoledronic acid [PMID 20977926].
TXNIP is in a complex with RORA; TNPO1; TXN.